Carbadox
Sus scrofa, Comparative Toxicogenomics Database, MeSH D002218

Effects on cell and tissue processes:
- Carbadox results in decreased aldosterone biosynthetic process (PMID 26802905)
